Candidate Homo sapiens genes, from OCR of the figure and alias matching: RIPK1, TRADD, FADD, TAB2, SOD2, RIPK3, MLKL

Caption: Schematic overview of TNF-α-induced signaling pathways to activation of NF-κB (a), apoptosis (b), and necroptosis (c). TNF-α binding to TNFR causes the assembly of a membrane-proximal supramolecular complex including (but not limited to) TRADD, FADD, TRAF2/5 (TNFR associated factor 2/5), cIAP1/2 (cellular inhibitor of apoptosis 1/2), and RIPK1 (receptor interacting protein kinase). RIPK1 causes the phosphorylation and activation of TAK1/TAB2/3 which in turn promote the phosphorylation of the inhibitor of NF-κB (IKK subunits α, β, and γ). The ubiquitination leads to the proteasome-mediated degradation of IκBα and release and nuclear translocation of NF-κB dimers. Recruitment and activation of caspase-8 play a crucial role in initiation of apoptotic (b) or necrotic cell death (c). Cleavage of both RIP1 and RIP3 by caspase-8 leads to apoptosis, whereas phosphorylation of RIP1 and RIP3 kinases causes the necrosome activation. Similarly, caspase-8 inhibition, or FADD/caspase-8 deletion, or RIPK3 induction leads to necrosome activation. Both RIPK1 and RIPK3 phosphorylate and activate a mixed lineage kinase domain-like (MLKL) and phosphoglycerate mutase family member 5 (PGAM5L and S) which recruit dynamin-related protein 1 (Drp-1), one of the key regulators of mitochondrial fission and mitochondrial fragmentation-dependent signaling pathway leading to necroptosis.
Paper: Cell Death-Associated Molecular-Pattern Molecules: Inflammatory Signaling and Control. Beatriz Sangiuliano, et al. Mediators Inflamm. 2014;2014:821043. PMC4130149, F4
Pathway figure: Schematic overview of TNF-Alpha-induced signaling pathways to activation of NFKB (a), apoptosis (b), and necroptosis (c)
